One subsystem of Fuentealb2016 - Genome-scale metabolic reconstruction (iPF215) of Piscirickettsia salmonis LF-89 (BioModels MODEL1610250000), a genome-scale metabolic model of Piscirickettsia salmonis: 9 reactions and 6 genes.

reaction | equation | compartment | EC | gene rule | PMID
S-adenosylmethione:2-demethylmenaquinone methyltransferase | 2-Demethylmenaquinone 8 + S-Adenosyl-L-methionine -> Menaquinone 8 + H+ (cpd00067_c0_c) + S-Adenosyl-homocysteine | cytoplasm | - | 0000000.0.peg.422 | -
O-Succinylbenzoate:CoA ligase (AMP-forming) | H+ (cpd00067_c0_c) + CoA + ATP + Succinylbenzoate -> AMP + PPi (cpd00012_c0_c) + Succinylbenzoyl-CoA | cytoplasm | 6.2.1.26 | - | -
O-Succinylbenzoyl-CoA 1,4-dihydroxy-2-naphthoate-lyase | Succinylbenzoyl-CoA -> 1-4-Dihydroxy-2-naphthoate + CoA | cytoplasm | 4.1.3.36 | - | -
1,4-dihydroxy-2-naphthoate octaprenyltransferase | H+ (cpd00067_c0_c) + Farnesylfarnesylgeraniol + 1-4-Dihydroxy-2-naphthoate -> PPi (cpd00012_c0_c) + CO2 (cpd00011_c0_c) + 2-Demethylmenaquinol 8 | cytoplasm | 2.5.1.74 | - | -
Octaprenyl-hydroxybenzoate decarboxylase | H+ (cpd00067_c0_c) + 3-Octaprenyl-4-hydroxybenzoate -> 2-Octaprenylphenol + CO2 (cpd00011_c0_c) | cytoplasm | 4.1.1.- | 0000000.0.peg.1110 and 0000000.0.peg.841 | -
rxn03394 | H+ (cpd00067_c0_c) + 2-Octaprenylphenol + NADPH + O2 (cpd00007_c0_c) -> NADP + 2-Octaprenyl-6-hydroxyphenol + H2O (cpd00001_c0_c) | cytoplasm | 1.14.13.- | 0000000.0.peg.419 | -
isochorismate:2-oxoglutarate:cyclodienyltransferase(decarboxylating, | 2-Oxoglutarate + H+ (cpd00067_c0_c) + Isochorismate -> SHCHC + CO2 (cpd00011_c0_c) + Pyruvate | cytoplasm | 2.5.1.64, 4.1.1.71, 4.1.3.- | - | -
rxn03397_c0 | S-Adenosyl-L-methionine + 2-Octaprenyl-6-methoxy-1,4-benzoquinone -> H+ (cpd00067_c0_c) + 2-Octaprenyl-3-methyl-6-methoxy-1,4-benzoquinone + S-Adenosyl-homocysteine | cytoplasm | 2.1.1.201 | 0000000.0.peg.422 | -
2-Octaprenyl-3-methyl-6-methoxy-1,4-benzoquinone ,NADPH2:oxygen | 2-Octaprenyl-3-methyl-6-methoxy-1,4-benzoquinone + NADPH + O2 (cpd00007_c0_c) -> NADP + 2-Octaprenyl-3-methyl-5-hydroxy-6-methoxy-1,4-benzoquinone + H2O (cpd00001_c0_c) | cytoplasm | 1.14.13.- | 0000000.0.peg.778 and 0000000.0.peg.982 | -

Genes: 0000000.0.peg.422, 0000000.0.peg.1110, 0000000.0.peg.841, 0000000.0.peg.419, 0000000.0.peg.778, 0000000.0.peg.982

Subsystem: biosintesis ubiquinona